abelacimab
Type: antibody

Targets:
- coagulation factor XI [F11] (antibody, inhibition; pKd 11.3; human; PMID 30923107)
- coagulation factor XI [F11] (antibody, inhibition; pKd 11.9; human; PMID 34714969, 30923107)